Organism: Homo sapiens
Source: HGNC, mainclass

Members (33):
1. CD151, CD37, CD53, CD63, CD81, CD82, CD9, PRPH2, ROM1, TSPAN1, TSPAN10, TSPAN11, TSPAN12, TSPAN13, TSPAN14, TSPAN15, TSPAN16, TSPAN17, TSPAN18, TSPAN19, TSPAN2, TSPAN3, TSPAN31, TSPAN32, TSPAN33, TSPAN4, TSPAN5, TSPAN6, TSPAN7, TSPAN8, TSPAN9, UPK1A, UPK1B

Category: Tetraspanins